Organism: Escherichia coli K-12 MG1655
EC: 1.8.99.-
Location: Cell membrane; Peripheral membrane protein; Cytoplasmic side
General function: Involved in dimethyl sulfoxide reductase activity
Specific function: Terminal reductase during anaerobic growth on various sulfoxide and N-oxide compounds

## Reactions
Selenite + Water + Acceptor <=> Selenate + Reduced acceptor
Dimethyl sulfoxide + Menaquinol 8 => Dimethyl sulfide + Water + Menaquinone 8
Menaquinol 8 + Selenocystathionine => Water + Menaquinone 8 + Selenite

## Metabolites
Dimethyl sulfide; Dimethyl sulfoxide; Hydrogen ion; Menaquinol 8; Selenite; Selenocystathionine; Trimethylamine; Trimethylamine N-Oxide; Water

## Gene Ontology
Function: 4 iron, 4 sulfur cluster binding; binding; catalytic activity; cation binding; dimethyl sulfoxide reductase activity; electron carrier activity; ion binding; iron-sulfur cluster binding; metal cluster binding; metal ion binding; molybdenum ion binding; oxidoreductase activity; oxidoreductase activity, acting on a sulfur group of donors; transition metal ion binding
Process: metabolic process; oxidation reduction

## References
PMID 9097039, PMID 9278503, PMID 16738553, PMID 17218314

Protein: Putative dimethyl sulfoxide reductase chain ynfE (ynfE, b1587, UniProt P77374); also called DMSO reductase